EC 2.4.1.304: UDP-Gal:alpha-D-GlcNAc-diphosphoundecaprenol beta-1,4-galactosyltransferase

Class: Transferases (EC 2.-.-.-) > Glycosyltransferases (EC 2.4.-.-) > Hexosyltransferases (EC 2.4.1.-)
Reaction catalysed:
- N-acetyl-alpha-D-glucosaminyl-di-trans,octa-cis-undecaprenyl diphosphate + UDP-alpha-D-galactose = beta-D-Gal-(1->4)-alpha-D-GlcNAc-di-trans,octa-cis-undecaprenyl diphosphate + UDP + H(+)
Rhea reactions: N-acetyl-alpha-D-glucosaminyl-di-trans,octa-cis-undecaprenyl diphosphate + UDP-alpha-D-galactose = beta-D-Gal-(1->4)-alpha-D-GlcNAc-di-trans,octa-cis-undecaprenyl diphosphate + UDP + H(+) (RHEA:36751)
Comments:
- The enzyme is involved in the the biosynthesis of the O-polysaccharide repeating unit of the bacterium Shigella boydii B14.
Cofactors recorded on its proteins: Mn(2+) (1), Ni(2+) (1), Pb(2+) (1)
Pathways recorded on its proteins:
- Bacterial outer membrane biogenesis; LPS O-antigen biosynthesis (1)

Swiss-Prot proteins (1 in 1 organisms):
- Shigella boydii: wfeD (B5L3X1)
